Caption: Norepinephrine biosynthetic and signaling pathways in locus coeruleus neurons. l-tyrosine is converted into norepinephrine by a series of enzymatic reactions [, ]. Antibody immunoreactivity to key enzymes in the norepinephrine pathway is commonly used as markers of norepinephrine neurons []. norepinephrine is released at the synapse, where it binds to G-coupled α- and β-adrenoreceptors to exert its neuromodulatory effects. Agents such as l-3,4-dihydroxyphenylserine [] can bypass the pathway and directly increase levels of norepinephrine and, thus, could be used as a potential therapy to compensate for norepinephrine loss following locus coeruleus de-innervation. Created with BioRender.com
Paper: The mechanistic link between selective vulnerability of the locus coeruleus and neurodegeneration in Alzheimer’s disease. Billie J. Matchett, et al. Acta Neuropathol. 2021;141(5):631-650. PMC8043919, F1
Pathway figure: Mechanistic link between selective vulnerability of the locus coeruleus and neurodegeneration in Alzheimer’s disease
